FCGR3B: pathway-derived functional interactions
Reactome functional interaction network. Organism: Homo sapiens.

FCGR3B is acted on by [catalysis] GPLD1.